# GCH1 deficiency in tetrahydrobiopterin biosynthesis
KEGG network element N00704, Homo sapiens
Type: Variant

Definition:
GTP -- GCH1*

Steps:
(1) The mutant GCH1* fails to act on GTP.

Variants:
* 2643v1 (GCH1*)  GCH1 deficiency

Metabolites:
* GTP (C00044)

Genes:
* GCH1; GTP cyclohydrolase 1 (GeneID 2643)

Network maps:
* Phenylalanine and tyrosine metabolism (nt06016)

Diseases:
* Phenylketonuria (H00167)

References:
* Ichinose H et al. Characterization of mouse and human GTP cyclohydrolase I genes. Mutations in patients with GTP cyclohydrolase I deficiency. J Biol Chem 270:10062-71 (1995) PMID:7730309
